Data on one enzyme class from the literature (BRENDA) (part 1 of 2)
Reaction: exonucleolytic cleavage in the 5'- to 3'-direction to yield nucleoside 3'-phosphates
Reaction and mechanism in Bos taurus: exonucleolytic cleavage in the 5'- to 3'-direction to yield nucleoside 3'-phosphates (also degradation of thymine and adenine polynucleotides to thymine and adenine) [Razzell 1961]
Natural substrates and products in Bos taurus: polynucleotides + H2O -> 3'-phosphomononucleotides (involvement in DNA repair and replication, genetic recombination, elimination of damaged nucleotides) [Mitkova 1999, Mitkova 1998]
Substrates and products in Bos taurus: RNA core + H2O -> nucleoside 3'-phosphates [Dolapchiev 1982, Razzell 1961]; thymidine 3'-(4-nitrophenyl)phosphate + H2O -> thymidine 3'-phosphate + 4-nitrophenol [Dolapchiev 1982, Zielinski 1981, Silverman 1977, Razzell 1961, Mitkova 1999, Mitkova 1998]; 4-nitrophenyl phosphate -> 4-nitrophenol + phosphate [Bernardi 1971]; bis-(4-nitrophenyl)phosphate + H2O -> 4-nitrophenyl phosphate + 4-nitrophenol [Bernardi 1971]; DNA + H2O -> deoxyribonucleoside 3'-phosphates (denatured only, no native or double stranded) [Bernardi 1971]; 5-'deoxy-5'-chlorothymidine-3'-(4-nitrophenyl)phosphate + H2O -> 5'-deoxy-5'-chlorothymidine-3'-phosphate [Zielinski 1981]; 4-methylumbelliferyl thymidine 3'-phosphate + H2O -> thymidine 3'-phosphate + 4-methylumbelliferone [Hawley 1981]; 3'-phospho-2'-deoxyribooligonucleotide + H2O -> 2'-deoxyribonucleoside 3'-phosphate (dinucleotides) [Holy 1974]; 5'-hydroxy oligonucleotides + H2O -> nucleoside 3'-oligonucleotides + nucleoside 3'-phosphates (3',5'-diribonucleoside phosphates and analoga) [Holy 1974]; 5'-hydroxy oligonucleotides + H2O -> nucleoside 3'-oligonucleotides + nucleoside 3'-phosphates (dependency on type of nucleobase) [Holy 1974]; 5'-hydroxy oligonucleotides + H2O -> nucleoside 3'-oligonucleotides + nucleoside 3'-phosphates (no hydrolysis of 2'-5' and 5'-5' internucleotide bonds and CpC and CpU-linkages) [Holy 1974]; polyguanylic acid -> 3'-GMP [Holy 1974]; polyuridylic acid + H2O -> 3'-UMP [Holy 1974]; ribonucleotide 3'-alkyl esters + H2O <=> 3'-Ribonucleotides + alkyl alcohol [Holy 1974]; tRNA + H2O -> tRNA fragments + nucleoside 3'-phosphates (phosphorylated or dephosphorylated at 5'-terminus) [Bernardi 1969]; tRNA + H2O -> tRNA fragments + nucleoside 3'-phosphates (5'-phosphoryl terminus hydrolysed by contaminating endonucleases) [Gunther 1968]; tRNA + H2O -> tRNA fragments + nucleoside 3'-phosphates (or 5'-sRNA) [Gunther 1968]; ribonucleotide 3'-alkyl esters + H2O -> 3'-Ribonucleotides + alkyl alcohol [Khorana 1961]; 5'-hydroxy oligonucleotides + H2O <=> nucleoside 3'-oligonucleotides + nucleoside 3'-phosphates (5'-hydroxy-thymidine oligonucleotides , 5'-hydroxy-adenine oligonucleotides, 5'-hydroxy-2'-deoxycytidine oligonucleotides and various other 5'-hydroxy- and 5'-hydroxy-2'deoxy oligonucleotides like ApUp, d-TpTpC) [Razzell 1961]; polyadenylic acid + H2O <=> 5'-hydroxy-adenine oligonucleotides + 3'AMP [Razzell 1961]
Activators (+) in Bos taurus: EDTA (with RNA core as substrate) [Bernardi 1971]; sulfhydryl reagents (with RNA core as substrate) [Bernardi 1971]
Inhibitors (-) in Bos taurus: Urea (after 2 h incubation almost 80% of activity with 1.0 M, 40% with 2.0 M, no activity with 5.0 M) [Dolapchiev 1982]; acetylation (complete inhibition by acetylation of the 2'-OH of tRNA) [Bernardi 1971]; arsenite (weak inhibitor with RNA core as substrate) [Bernardi 1971]; Cu2+ [Bernardi 1971]; Deoxyribonucleoside 3'-phosphates [Bernardi 1971]; F- (weak inhibitor with RNA core as substrate) [Bernardi 1971]; glycosylation (no activity with glycosylated oligonucleotides obtained from T4 phage DNA) [Bernardi 1971]; Hg2+ (with RNA core as substrate) [Bernardi 1971]; Mg2+ (with RNA core as substrate) [Bernardi 1971]; Mn2+ (with RNA core as substrate) [Bernardi 1971]; Zn2+ (with RNA core as substrate) [Bernardi 1971]; ribo- and deoxyribonucleotides (with 5'-phosphomonoester group) [Khorana 1961]; Cu2+ (strong inhibition) [Razzell 1961]; Urea (50% inhibition with 2.0 M) [Razzell 1961]
Ki in Bos taurus: 2 mM for Urea [Razzell 1961]
KM in Bos taurus: 0.18 mM for thymidine 3'-(4-nitrophenyl)phosphate [Zielinski 1981]; 0.5 mM for 5'-deoxy-5'-chlorothymidine-3'-(4-nitrophenyl)phosphate [Zielinski 1981]; 3 mM for thymidine 3'-(4-nitrophenyl)phosphate [Razzell 1961]
Specific activity in Bos taurus: 646 µmol/min/mg (with 5-'deoxy-5'-chlorothymidine-3'-(4-nitrophenyl)phosphate as substrate, 1.5 microg/ml commercially available enzyme) [Zielinski 1981]; 855 µmol/min/mg (with thymidine 3'-(4-nitrophenyl)phosphate as substrate, 1.5 microg/ml commercially available enzyme) [Zielinski 1981]; 0.72 µmol/min/mg (with polyadenylic acid as substrate) [Razzell 1961]; 34 µmol/min/mg (with thymidine 3'-(4-nitrophenyl)phosphate as substrate) [Razzell 1961]; 43.3 µmol/min/mg (with 5'-hydroxy-thymidine oligonucleotide TpT, lacking terminal phosphomonoester group, as substrate) [Razzell 1961]; 43.3 µmol/min/mg (with 5'-hydroxy-thymidine oligonucleotide TpTpTpT, lacking terminal phosphomonoester group, as substrate) [Razzell 1961]; 43.3 µmol/min/mg (with 5'-hydroxy-2'deoxy-cytosine oligonucleotide d-CpCpC, lacking terminal phosphomonoester group, as substrate) [Razzell 1961]; 45 µmol/min/mg (with 5'-hydroxy-thymidine oligonucleotide TpTp as substrate) [Razzell 1961]; 58.3 µmol/min/mg (with 5'-hydroxy-oligonucleotide ApUp as substrate) [Razzell 1961]; 58.3 µmol/min/mg (with 5'-hydroxy-adenine oligonucleotide ApApA, lacking terminal phosphomonoester group, as substrate) [Razzell 1961]
Source tissue in Bos taurus: spleen [Dolapchiev 1982, Bernardi 1971, Zielinski 1981, Hawley 1981, Silverman 1977, Bernardi 1969, Gunther 1968, Khorana 1961, Razzell 1961]; commercial preparation [Gao 2009]
Post-translational modification in Bos taurus: glycoprotein [Silverman 1977]; glycoprotein (both monomers glycosylated) [Mitkova 1998]
Subunits in Bos taurus: tetramer [Mitkova 1999]; tetramer (alpha2beta2, 2 * 25000 + 2 * 55000, intermolecular disulfide bonds, no activity of subunits alpha or beta, but 3.1 times higher specific activity of tetramer in comparison with alpha,beta dimer, SDS-polyacrylamide gel electrophoresis in presence of mercaptoethanol) [Mitkova 1998]
Molecular weight in Bos taurus: 98000 Da (molecular sieving, SDS gel electrophoresis, sucrose density gradient centrifugation) [Dolapchiev 1982]; 25000 Da (alpha2beta2, 2 * 25000 + 2 * 55000, intermolecular disulfide bonds, no activity of subunits alpha or beta, but 3.1 times higher specific activity of tetramer in comparison with alpha,beta dimer, SDS-polyacrylamide gel electrophoresis in presence of mercaptoethanol) [Mitkova 1998]; 55000 Da (alpha2beta2, 2 * 25000 + 2 * 55000, intermolecular disulfide bonds, no activity of subunits alpha or beta, but 3.1 times higher specific activity of tetramer in comparison with alpha,beta dimer, SDS-polyacrylamide gel electrophoresis in presence of mercaptoethanol) [Mitkova 1998]; 160000 Da (SDS-polyacrylamide gel electrophoresis) [Mitkova 1998]
pH optimum in Bos taurus: 5.8 (substrate bis-(p-nitrophenyl) phosphate in 0.25 M succinate buffer) [Bernardi 1971]; 6-6.5 (pH 6.2 in 0.1 M acetate buffer, almost no digestion of 5'-phosphorylated tRNA at ph 4.8) [Bernardi 1969]; 6.7 [Gunther 1968]; 6-6.5 [Khorana 1961]; 5.9-6.5 (5.9 with almost 0.15 M ammonium succinate buffer, 6.5 with almost 0.3 M and thymidine 3'(4-nitrophenyl)phosphate as substrate) [Razzell 1961]
Temperature optimum in Bos taurus: 37 °C [Gunther 1968]
pH stability in Bos taurus: 5-7 (incubation of pure enzyme for 2 h at 4°C, beyond the limits sharp decrease of stability) [Dolapchiev 1982]
Thermal stability in Bos taurus: 35-60 °C (incubation at pH 5.7, 10 min: 90% of initial activity at 35°C, 10% at 60°C) [Dolapchiev 1982]; 60 °C (almost complete inactivation after incubation for 20 min at acidic or neutral pH) [Khorana 1961]
Storage in Bos taurus: 4°C, lyophilized crude enzyme, more than 1 year, no loss of activity [Dolapchiev 1982]; -15°C, in 50% glycerol [Bernardi 1971]
Purification in Bos taurus: no endonuclease and phophomonoesterase activities [Dolapchiev 1982]; contamination by endonuclease activity [Silverman 1977]
Application in Bos taurus: analysis (kinetic studies on macromolecular substrates degradation) [Dolapchiev 1982]; analysis (end group and sequential analysis of polynucleotides) [Silverman 1977, Razzell 1961]; analysis (broadly applicable, robust, and rapid method for complete sequence confirmation of highly modified oligonucleotides containing a mixture of 2'-deoxy, 2'-fluoro, 2'-O-methyl, abasic and ribonucleotides. The sense and antisense strands from synthetic short interfering RNA duplexes are digested individually using both 5'- and 3'-exonucleases and the resulting ladders are analyzed using MALDITOF mass spectrometry. Complete sequence confirmation for the antisense strands of four synthetic RNA duplexes is obtained, whereas a three-base sequence gap in the 5'-end is observed for all four sense strands. Outline of a general strategy for routine sequence confirmation of highly modified oligonucleotides) [Gao 2009]
KM (mM) in Bos taurus: 0.45 4-methylumbelliferyl thymidine 3'-phosphate [Hawley 1981]
Organism in Bos taurus: calf [Heppel 1953]
Natural substrates and products in Homo sapiens: polynucleotides + H2O -> phosphomononucleotides (the enzyme contributes to the turnover of messenger RNAs in eukaryotic cells) [Mukherjee 2004]; polynucleotides + H2O -> 3'-phosphomononucleotides (5' -> 3' exonuclease Xrn2 promotes transcription termination at co-transcriptional cleavage sites) [West 2004]
Substrates and products in Homo sapiens: DNA + H2O -> deoxyribonucleoside 3'-phosphates (Ape2 preferentially removes mismatched 3'-nucleotides from DNA) [Burkovics 2006]; [RP-but last one-PS]-d[T12] is not hydrolyzed [Wojcik 2007]; [PO/Mix-PS]-d[TPOCPOTPOTPOTPOTPOTPSC] + H2O -> ? (21% degraded after 2 hours, 35% degraded after 8 hours) [Wojcik 2007]; [PO/Mix-PS]-d[TPOTPOTPOTPOTPOTPOTPOTPOTPOTPOTPST] + H2O -> ? (35% degraded after 2 hours, 75% degraded after 8 hours) [Wojcik 2007]; [PO/RP-PS]-d[TPOCPOTPOTPOTPOTPOTPSC] + H2O -> ? (22% degraded after 2 hours, 45% degraded after 8 hours) [Wojcik 2007]; [PO/SP-PS]-d[TPOCPOTPOTPOTPOTPOTPSC] + H2O -> ? (20% degraded after 2 hours, 25% degraded after 8 hours) [Wojcik 2007]; [PS]-d[A6] + H2O -> ? [Wojcik 2007]; [RP-PS]-d[A12] + H2O -> ? [Wojcik 2007]; [RP-PS]-d[T12] + H2O -> ? (25% degraded after 2 hours, 75% degraded after 8 hours) [Wojcik 2007]; [S]-d[A12] + H2O -> ? [Wojcik 2007]; [S]-d[T12] + H2O -> ? (100% degraded after 2 hours) [Wojcik 2007]; [S]-d[TCCTCTTTTTTT] + H2O -> ? [Wojcik 2007]; [S]-d[TCTTTTTC] + H2O -> ? (100% degraded after 2 hours) [Wojcik 2007]
Metals and ions in Homo sapiens: Mg2+ [Burkovics 2006]; Mn2+ (5fold more active in the presence of manganese than of magnesium ion) [Burkovics 2006]
Inhibitors (-) in Homo sapiens: NaCl (at 100 mM Ape2 exhibits only 20% of its exonuclease activity, in the presence of 200 mM salt almost no exonuclease activity) [Burkovics 2006]; Ap4A [Wojcik 2007]; ATP [Wojcik 2007]; ATPgammaS [Wojcik 2007]; heparin [Wojcik 2007]; no inhibition up to 40 mM by lysophosphatidylcholine [Wojcik 2007]; p-nitrophenyl-TMP [Wojcik 2007]; pyridoxal 5'phosphate-6-azophenyl-2',4'-disulfonic acid [Wojcik 2007]; RP-dATPalphaS [Wojcik 2007]; SP-ATPalphaS [Wojcik 2007]; SP-CTPalphaS [Wojcik 2007]; SP-dATPalphaS [Wojcik 2007]; UDP-glucose [Wojcik 2007]
IC50 in Homo sapiens: 0.0002 mM for SP-ATPalphaS (inhibition of degradation of [RP-PS]-d[A12]) [Wojcik 2007]; 0.0014 mM for SP-ATPalphaS (inhibition of degradation of [PO]-d[TCCTCTTTTTTT]) [Wojcik 2007]; 0.0015 mM for SP-dATPalphaS (inhibition of degradation of [PO]-d[TCCTCTTTTTTT]) [Wojcik 2007]; 0.002 mM for SP-ATPalphaS (inhibition of degradation of [PO]-d[A12]) [Wojcik 2007]; 0.002 mM for RP-dATPalphaS (inhibition of degradation of [RP-PS]-d[A12]) [Wojcik 2007]; 0.005 mM for RP-dATPalphaS (inhibition of degradation of [PO]-d[A12]) [Wojcik 2007]; 0.005 mM for RP-dATPalphaS (inhibition of degradation of [PO]-d[TCCTCTTTTTTT]) [Wojcik 2007]; 0.0084 mM for SP-CTPalphaS (inhibition of degradation of [PO]-d[TCCTCTTTTTTT]) [Wojcik 2007]; 0.027 mM for ATPgammaS (inhibition of degradation of [PO]-d[TCCTCTTTTTTT]) [Wojcik 2007]; 0.027 mM for p-nitrophenyl-TMP (inhibition of degradation of [PO]-d[TCCTCTTTTTTT]) [Wojcik 2007]; 0.037 mM for Ap4A (inhibition of degradation of [PO]-d[TCCTCTTTTTTT]) [Wojcik 2007]; 0.054 mM for ATP (inhibition of degradation of [PO]-d[TCCTCTTTTTTT]) [Wojcik 2007]; 0.071 mM for pyridoxal 5'phosphate-6-azophenyl-2',4'-disulfonic acid (inhibition of degradation of [PO]-d[TCCTCTTTTTTT]) [Wojcik 2007]; 0.106 mM for UDP-glucose (inhibition of degradation of [PO]-d[TCCTCTTTTTTT]) [Wojcik 2007]
KM in Homo sapiens: 0.016 mM for [S]-d[T12] [Wojcik 2007]; 0.0715 mM for [S]-d[A12] [Wojcik 2007]; 0.173 mM for [RP-PS]-d[T12] [Wojcik 2007]
Localisation in Homo sapiens: cytoplasm [Mukherjee 2004]
Source tissue in Homo sapiens: HeLa cell [Mukherjee 2004]; plasma [Wojcik 2007]
Variants in Homo sapiens: D277A (mutation of the active-site residue, inactivates 3'5' exonuclease, 3'-phosphodiesterase and AP-endonuclease activities) [Burkovics 2006]
pH range in Homo sapiens: 6-8 [Burkovics 2006]
Storage in Homo sapiens: -80°C [Burkovics 2006]
Cloning in Homo sapiens: full-length, sequence verified PCR product cloned into vector pENTR3C, wild type and mutant Ape2 cDNAs in fusion with GST under the control of the Saccharomyces cerevisiae galactose-inducible phosphoglycerate promoter using plasmid pBJ842, resulting in plasmids pIL1047 and pIL1247, respectively, overexpressed in parallel in the protease-deficient BJ5464 yeast strain [Burkovics 2006]
Purification in Homo sapiens: by gel filtration [Burkovics 2006]
Application in Homo sapiens: Ape2 exhibits strong 3'-5' exonuclease and 3'-phosphodiesterase activities and has only a very weak AP-endonuclease activity [Burkovics 2006]
Substrates and products in Sus scrofa: 3'-phospho-2'-deoxyribooligonucleotide + H2O -> 2'-deoxyribonucleoside 3'-phosphate (size of oligonucleotides 4-9) [Bernardi 1966]; tRNA + H2O -> tRNA fragments + nucleoside 3'-phosphates [Philippsen 1974]; 3'-phospho-2'-deoxyribooligonucleotide + H2O -> 2'-deoxyribonucleoside 3'-phosphate (methylated by dimethyl sulfate) [Margison 1975]; 3'-phospho-2'-deoxyribooligonucleotide + H2O -> 2'-deoxyribonucleoside 3'-phosphate [Philippsen 1972, Sicard 1972]; tRNA + H2O -> tRNA fragments + nucleoside 3'-phosphates (or 5'-sRNA) [Philippsen 1972]; 3'-phospho-2'-deoxyribooligonucleotide + H2O -> 2'-deoxyribonucleoside 3'-phosphate (average size 10-12, smallest 3) [Bernardi 1968]; 4-nitrophenyl phosphate -> 4-nitrophenol + phosphate [Bernardi 1968]; 5'-hydroxy oligonucleotides + H2O -> nucleoside 3'-oligonucleotides + nucleoside 3'-phosphates (dependency on type of nucleobase) [Bernardi 1968]; bis-(4-nitrophenyl)phosphate + H2O -> 4-nitrophenyl phosphate + 4-nitrophenol [Bernardi 1968]; DNA + H2O -> deoxyribonucleoside 3'-phosphates (alkali-denaturated DNA, 25 times lower degradation rate with native DNA) [Bernardi 1968]; polyadenylic acid + H2O -> 5'-hydroxy-adenine oligonucleotides + 3'AMP [Bernardi 1968]; polyinosinic acid -> 3'-IMP [Bernardi 1968]; polyuridylic acid + H2O -> 3'-UMP [Bernardi 1968]; RNA core + H2O -> nucleoside 3'-phosphates (RNA core are water undializable 3'-phosphoribooligonucleotides obtained by exhaustive digestion of RNA with pancreatic ribonuclease) [Bernardi 1968]; thymidine 3'-(4-nitrophenyl)phosphate + H2O -> thymidine 3'-phosphate + 4-nitrophenol (very slow hydrolysis) [Bernardi 1968]; tRNA + H2O -> tRNA fragments + nucleoside 3'-phosphates (from Escherichia coli) [Bernardi 1968]; DNA + H2O -> deoxyribonucleoside 3'-phosphates (5'-OH and 5'-P DNA with chain length of 100-2500) [Kurosawa 1975]
Inhibitors (-) in Sus scrofa: Mg2+ [Philippsen 1974]; dimethyl sulfate (inhibition after methylation of 2'-deoxyribooligonucleotides with dimethyl sulfate) [Margison 1975]; 5'-Terminal phosphate (in tRNA) [Philippsen 1972]; dihydrouridine (in tRNA) [Philippsen 1972]; Mg2+ (almost no degradation of tRNA at higher concentrations with 1 Mg2+ per nucleotide phosphate) [Philippsen 1972]
Localisation in Sus scrofa: lysosome [Sicard 1972]; mitochondrion [Bernardi 1968]
Source tissue in Sus scrofa: spleen [Bernardi 1966, Philippsen 1974, Margison 1975, Philippsen 1972, Sicard 1972, Bernardi 1968, Bakalova-Ivanova 1978]
pH optimum in Sus scrofa: 5 (with 0.15 M acetate buffer) [Bernardi 1966]; 5-5.8 [Sicard 1972]; 5.5 (with 0.1 M acetate or succinate buffer) [Bernardi 1968]
pH range in Sus scrofa: 4-7 (poor effect of 0.02 M Mg2+ on pH activity curve at 37°C) [Bernardi 1968]
Temperature optimum in Sus scrofa: 37 °C [Bernardi 1968]
Thermal stability in Sus scrofa: 45-80 °C (range of thermal inactivation, 50% of activity at 56°C) [Bernardi 1968]
Purification in Sus scrofa: fractionation of exonucleases A, B and C [Sicard 1972]; no contamination by other phosphohydrolase activities [Sicard 1972, Bernardi 1968]
Application in Sus scrofa: analysis (end group and sequential analysis of polynucleotides) [Bernardi 1968]; analysis (detection and assay of RNA-linked nascent DNA pieces in E.coli strains) [Kurosawa 1975]
Substrates and products in Plasmodium falciparum: DNA + H2O -> deoxyribonucleoside 3'-phosphate + ? [Casta 2008]; Flap34endo + H2O -> ? [Casta 2008]
Metals and ions in Plasmodium falciparum: Mg2+ (yields the highest activity for FEN-1, activity is stimulated above 0.1 mM, reaching a maximum at ca. 10 mM) [Casta 2008]; Mn2+ (yields the highest activity for FEN-1) [Casta 2008]; Ni2+ (minimally stimulates activity) [Casta 2008]
Inhibitors (-) in Plasmodium falciparum: KCl (FEN-1 retains up to approximately 70.0% of its endonuclease at 0-50.0 mM, between 75 and 100 mM FEN-1 displays a significant reduction in activity and at the highest salt concentrations between 125-200 mM almost a complete ablation of activity occurres) [Casta 2008]; Mg2+ (inhibits above 20 mM) [Casta 2008]; NaCl (FEN-1 retains up to approximately 70.0% of its endonuclease at 0-50.0 mM, between 75 and 100 mM FEN-1 displays a significant reduction in activity and at the highest salt concentrations between 125-200 mM almost a complete ablation of activity occurres) [Casta 2008]
KM in Plasmodium falciparum: 0.0000038 mM for Flap34endo [Casta 2008]; 0.0000045 mM for Flap34endo (C-terminal truncation mutant) [Casta 2008]
kcat in Plasmodium falciparum: 1.2 s-1 for Flap34endo (C-terminal truncation mutant) [Casta 2008]; 9.1 s-1 for Flap34endo [Casta 2008]
Localisation in Plasmodium falciparum: expression of endogenous FEN-1 occurres in the ring, trophozoite, and schizont stages [Casta 2008]; nucleus [Casta 2008]
Variants in Plasmodium falciparum: C-terminal truncation mutant lacking the terminal 250 amino acids has endonuclease activity that is ca. 130fold greater than full-length FEN-1 [Casta 2008]
Molecular weight in Plasmodium falciparum: 46000 Da (C-terminal truncation mutant, Western blot analysis) [Casta 2008]; 75000 Da (sequence analysis, Western blot analysis) [Casta 2008]
Cloning in Plasmodium falciparum: FEN-1 cloned into the pCAL-n-FLAG expression vector and expressed in Escherichia coli BLR(DE3)pLysS cells. C-terminal truncation mutant cloned into pET24d(+) and expressed in Escherichia coli BL21(DE3)CodonPlus-RIL [Casta 2008]
Purification in Plasmodium falciparum: FEN-1 purified by cation exchange column followed by a calmodulin affinity resin, more than 95% pure, C-terminal truncation mutant purified on Ni-NTA column and by cation exchange column, more than 95% pure [Casta 2008]
Application in Plasmodium falciparum: Plasmodium FEN-1s have enzymatic activities similar to other species but contain extended C-termini and a more internally located proliferating cell nuclear antigen-binding site. FEN-1 homologs exhibit both endonuclease and exonuclease activities in vitro [Casta 2008]
Substrates and products in Trypanosoma brucei: mRNA + H2O -> ? (XRNA is important in the degradation of deadenylated mRNAs in trypanosomes) [Li 2006]
Inhibitors (-) in Trypanosoma brucei: RNAi (down-regulation of expression by tetracycline-inducible RNA interference) [Li 2006]
Localisation in Trypanosoma brucei: cytoplasm (XRNA, XRNB and XRNC) [Li 2006]; nucleus (XRNA and XRND) [Li 2006]
Source tissue in Trypanosoma brucei: bloodstream forms and procyclic forms of trypanosomes [Li 2006]
Molecular weight in Trypanosoma brucei: 95000 Da (XRNC) [Li 2006]; 115000 Da (XRNB) [Li 2006]; 158000 Da (XRNA) [Li 2006]
Cloning in Trypanosoma brucei: His-tagged XRND protein expressed in Escherichia coli by cloning into pET3A vector [Li 2006]
Purification in Trypanosoma brucei: XRND purified by nickel affinity chromatography [Li 2006]
Application in Trypanosoma brucei: XRNA and XRND are required for trypanosome growth [Li 2006]
Substrates and products in Cavia porcellus: thymidine 3'-(2,4-dinitrophenyl)phosphate + H2O -> thymidine 3'-phosphate + 2,4-dinitrophenol [Flanagan 1976, Flanagan 1974]
Inhibitors (-) in Cavia porcellus: EDTA (slight inhibition at 0.1 M) [Flanagan 1976]; high ionic strength (slightly greater inhibition of rat than of guinea-pig enzyme at sodium succinate buffer concentrations greater 0.4 M, also markedly inhibition by 6 M NaCl and 2 M ammonium sulfate) [Flanagan 1976]; Mg2+ (slight inbibition at 0.1 M MgCl2) [Flanagan 1976]
KM in Cavia porcellus: 0.04 mM for thymidine 3'-(2,4-dinitrophenyl)phosphate [Flanagan 1976]
Specific activity in Cavia porcellus: 0.123 µmol/min/mg [Flanagan 1976]
Localisation in Cavia porcellus: lysosome [Flanagan 1976, Flanagan 1974]
Source tissue in Cavia porcellus: intestinal mucosa (homogenates of epithelial cells) [Flanagan 1976, Flanagan 1974]
Molecular weight in Cavia porcellus: 125000 Da (gel filtration) [Flanagan 1974]
pH optimum in Cavia porcellus: 6.6-6.8 [Flanagan 1974]
pH range in Cavia porcellus: 3-9 [Flanagan 1974]
Thermal stability in Cavia porcellus: 61 °C (lost of 50% of activity after heating of partially purified enzyme for 5 min) [Flanagan 1976]; 60 °C (only 20-28% of original activity after heating for 12 min) [Flanagan 1974]
Substrates and products in Rattus norvegicus: thymidine 3'-(2,4-dinitrophenyl)phosphate + H2O -> thymidine 3'-phosphate + 2,4-dinitrophenol [Flanagan 1976, Flanagan 1974]
Inhibitors (-) in Rattus norvegicus: EDTA (slight inhibition at 0.1 M) [Flanagan 1976]; high ionic strength (slightly greater inhibition of rat than of guinea-pig enzyme at sodium succinate buffer concentrations greater 0.4 M, also markedly inhibition by 6 M NaCl and 2 M ammonium sulfate) [Flanagan 1976]; Mg2+ (slight inbibition at 0.1 M MgCl2) [Flanagan 1976]
KM in Rattus norvegicus: 0.04 mM for thymidine 3'-(2,4-dinitrophenyl)phosphate [Flanagan 1976]
Specific activity in Rattus norvegicus: 3.45 µmol/min/mg [Flanagan 1976]
Source tissue in Rattus norvegicus: intestinal mucosa (homogenates of epithelial cells) [Flanagan 1976, Flanagan 1974]; liver [Van Dyck 1968, Erecinska 1969]
Molecular weight in Rattus norvegicus: 170000 Da (gel filtration) [Flanagan 1974]
pH optimum in Rattus norvegicus: 6.2-6.3 [Flanagan 1974]
pH range in Rattus norvegicus: 3-9 [Flanagan 1974]
Thermal stability in Rattus norvegicus: 64 °C (lost of 50% of activity after heating of partially purified enzyme for 5 min) [Flanagan 1976]; 60 °C (only 0-2% of original activity after heating for 6 min) [Flanagan 1974]

Enzyme: EC 3.1.16.1: spleen exonuclease.
Class: Hydrolases > Acting on ester bonds > Exonucleases that are active with either ribo- or deoxyribonucleic acids and produce 3'-phosphomonoesters
Synonyms: 3'-5' exonuclease, 3'-exonuclease, 3'-nucleotide phosphodiesterase, 5' -> 3' exonuclease Xrn2, 5' 3'-exonuclease, 5'-to-3' exonuclease, 5->3 exoribonuclease, Ape2, beef spleen exonuclease, BSEase, BSP, exonuclease, FEN-1, flap endonuclease-1, More, NPP1, nucleotide pyrophosphatase/phosphodiesterase 1, phosphodiesterase II, spleen phosphodiesterase, Trm2p, XRNA, XRNB, XRNC, XRND
BRENDA pathways: degradation of aromatic, nitrogen containing compounds
KEGG pathways: Aminobenzoate degradation; Microbial metabolism in diverse environments
Protein in Bos taurus: studied in [Dolapchiev 1982, Bernardi 1971, Hawley 1981, Holy 1974, Heppel 1953, Mitkova 1999, Mitkova 1998, Gao 2009]; calf [Zielinski 1981, Silverman 1977, Bernardi 1969, Gunther 1968, Khorana 1961, Razzell 1961]
Names used in Bos taurus: phosphodiesterase II [Dolapchiev 1982, Mitkova 1998]; spleen phosphodiesterase [Zielinski 1981, Razzell 1961]; 3'-nucleotide phosphodiesterase [Hawley 1981]; 5' 3'-exonuclease [Mitkova 1999]; beef spleen exonuclease [Mitkova 1999]; BSEase [Mitkova 1999]; BSP [Gao 2009]
Protein in Homo sapiens: studied in [Mukherjee 2004, West 2004, Burkovics 2006, Wojcik 2007]
Names used in Homo sapiens: 5'-to-3' exonuclease [Mukherjee 2004]; 5' -> 3' exonuclease Xrn2 [West 2004]; 3'-5' exonuclease [Burkovics 2006]; Ape2 [Burkovics 2006]; 3'-exonuclease [Wojcik 2007]; EC3.1.4.1/EC 3.6.1.9 [Wojcik 2007]; NPP1 [Wojcik 2007]; nucleotide pyrophosphatase/phosphodiesterase 1 [Wojcik 2007]
Protein in Sus scrofa: studied in [Bernardi 1966, Philippsen 1974, Margison 1975, Philippsen 1972, Sicard 1972, Bernardi 1968, Bakalova-Ivanova 1978, Kurosawa 1975]
Names used in Sus scrofa: spleen phosphodiesterase [Bernardi 1966, Philippsen 1972]; exonuclease [Philippsen 1974, Margison 1975, Sicard 1972]; phosphodiesterase II [Bernardi 1968]
Protein in Plasmodium falciparum: FEN1 (Q9GZ01) [Casta 2008]
Names used in Plasmodium falciparum: FEN-1 [Casta 2008]; flap endonuclease-1 [Casta 2008]
Protein in Trypanosoma brucei: studied in [Li 2006]
Names used in Trypanosoma brucei: 5->3 exoribonuclease [Li 2006]; XRNA [Li 2006]; XRNB [Li 2006]; XRNC [Li 2006]; XRND [Li 2006]
Protein in Cavia porcellus: studied in [Flanagan 1976, Flanagan 1974]
Names used in Cavia porcellus: phosphodiesterase II [Flanagan 1976, Flanagan 1974]
Protein in Rattus norvegicus: studied in [Flanagan 1976, Flanagan 1974, Van Dyck 1968, Erecinska 1969]
Names used in Rattus norvegicus: phosphodiesterase II [Flanagan 1976, Flanagan 1974]

References:
[Dolapchiev 1982] Dolapchiev, L.B.; Bakalova, A. Simple purification and some properties of beef spleen exonuclease (1982), Prep. Biochem., 12, 121-136.
[Bernardi 1971] Bernardi, A.; Bernardi, G. Spleen acid exonuclease (1971), The Enzymes, 3rd Ed. (Boyer, P. D. , ed. ), 4, 329-336.
[Bernardi 1966] Bernardi, G.; Bernardi, A. Spleen exonuclease (1) (1966), Procedures in Nucleic Acid Research (Cantoni, G. L. , Davies, D. R. , eds. ), , 144-153.
[Philippsen 1974] Philippsen, P.; Zachau, H.G. Preparation of transfer RNA fragments by limited degradation with spleen exonuclease (1974), Methods Enzymol., 29E, 473-477.
[Zielinski 1981] Zielinski, W.S.; Niewiarowski, W. Further studies on the substrate specificity of calf spleen phosphodiesterase [3.1.4.18] (1981), Nucleic Acids Res., 9, 235-237.
[Hawley 1981] Hawley, D.M.; Tsou, K.C.; Hodes, M.E. Preparation, properties, and uses of two fluorogenic substrates for the detection of 5'-(venom) and 3'-(spleen) nucleotide phosphodiesterases (1981), Anal. Biochem., 117, 18-23.
[Silverman 1977] Silverman, S.; Söll, D. A rapid method for preparation of calf spleen exonuclease (1977), Nucleic Acids Res., 4, 3511-3517.
[Flanagan 1976] Flanagan, P.R.; Zbarsky, S.H. Purification of phosphodiesterase II from rat and guinea-pig intestinal mucosa (1976), Biochem. J., 155, 607-613.
[Margison 1975] Margison, G.P.; O'Connor, P.J.; Cornish-Bowden, A. Role of apurinic sites in the resistance of methylated oligodeoxyribonucleotides to degradation by spleen exonuclease (1975), Biochem. J., 151, 249-256.
[Flanagan 1974] Flanagan, P.R.; Zbarsky, S.H. Phosphodiesterase II in epithelial cells from guinea-pig and rat small intestine (1974), Biochem. J., 142, 545-553.
[Holy 1974] Holy, A. Substrate specificity of spleen acid exonuclease and spleen cyclic phosphodiesterase (1974), Collect. Czech. Chem. Commun., 39, 310-332.
[Philippsen 1972] Philippsen, P.; Zachau, H.G. Partial degradation of transfer RNAs and transfer RNA fragments by spleen phosphodiesterase as studied by disc electrophoretic methods (1972), Biochim. Biophys. Acta, 277, 523-538.
[Sicard 1972] Sicard, P.J.; Barthelemy-Clavey, V. Hog spleen-phosphohydrolases-heterogeneity (1972), Enzymologia, 43, 227-244.
[Bernardi 1969] Bernardi, A.; Cantoni, G.L. Action of spleen exonuclease on transfer ribonucleic acid (1969), J. Biol. Chem., 244, 1468-1476.
[Gunther 1968] Gunther, J.K.; Chang, A.Y.; Clark, J.M. Action of spleen phosphodiesterase upon soluble ribonucleic acid (1968), Arch. Biochem. Biophys., 125, 480-487.
[Bernardi 1968] Bernardi, A.; Bernardi, G. Studies on acid hydrolases. IV. Isolation and characterization of spleen exonuclease (1968), Biochim. Biophys. Acta, 155, 360-370.
[Khorana 1961] Khorana, H.G. Phosphodiesterases (1961), The Enzymes, 2nd Ed (Boyer, P. D. , Lardy, H. , Myrbäck, K. , eds. ), 5, 79-94.
[Razzell 1961] Razzell, W.E.; Khorana, H.G. Studies on polynucleotides (1961), J. Biol. Chem., 236, 1144-1149.
[Van Dyck 1968] Van Dyck, HJ.M.; Wattiaux, R. Intracellular distribution of acid exonuclease in rat liver (1968), Eur. J. Biochem., 7, 15-20.
[Erecinska 1969] Erecinska, M.; Sierakowska, H.; Shugar, D. Intracellular localization of phosphodiesterases I and II in rat liver (1969), Eur. J. Biochem., 11, 465-471.
[Heppel 1953] Heppel, L.A.; Hilmoe, R.J. Mechanism of enzymic hydrolysis of adenosine triphosphate (1953), Fed. Proc., 12, 217.
[Bakalova-Ivanova 1978] Bakalova-Ivanova, A.; Dolapchiev, L.B. Three step procedure for purification of the exonuclease from beef spleen (1978), Dokl. Bolg. Akad. Nauk, 31, 921-924.
[Mitkova 1999] Mitkova, A.V.; Stoynov, S.S.; Bakalova, A.T.; Dolapchiev, L.B. Emergence of the active site of spleen exonuclease upon association of the two basic monomers of the tetrameric enzyme (1999), Int. J. Biochem. Cell Biol., 31, 1399-1407.
[Mitkova 1998] Mitkova, A.V.; Bakalova, A.T.; Stoynov, S.S.; Dolapchiev, L.B. Oligomeric protein structure of beef spleen exonuclease (1998), Arch. Biochem. Biophys., 351, 236-242.
[Kurosawa 1975] Kurosawa, Y.; Ogawa, T.; Hirose, S.; Okazaki, T.; Okazaki, R. Mechanism of DNA chain groth. XV. RNA-linked nascent DNA pieces in Escherichia coli strains assayed with spleen exonuclease (1975), J. Mol. Biol., 96, 653-664.
[Mukherjee 2004] Mukherjee, D.; Fritz, D.T.; Kilpatrick, W.J.; Gao, M.; Wilusz, J. Analysis of RNA exonucleolytic activities in cellular extracts (2004), Methods Mol. Biol., 257, 193-211.
[West 2004] West, S.; Gromak, N.; Proudfoot, N.J. Human 5' --> 3' exonuclease Xrn2 promotes transcription termination at co-transcriptional cleavage sites (2004), Nature, 432, 522-525.
[Casta 2008] Casta, L.J.; Buguliskis, J.S.; Matsumoto, Y.; Taraschi, T.F. Expression and biochemical characterization of the Plasmodium falciparum DNA repair enzyme, flap endonuclease-1 (PfFEN-1) (2008), Mol. Biochem. Parasitol., 157, 1-12.
[Burkovics 2006] Burkovics, P.; Szukacsov, V.; Unk, I.; Haracska, L. Human Ape2 protein has a 3-5 exonuclease activity that acts preferentially on mismatched base pairs (2006), Nucleic Acids Res., 34, 2508-2515.
[Wojcik 2007] Wojcik, M.; Cieslak, M.; Stec, W.J.; Goding, J.W.; Koziolkiewicz, M. Nucleotide pyrophosphatase/phosphodiesterase 1 is responsible for degradation of antisense phosphorothioate oligonucleotides (2007), Oligonucleotides, 17, 134-145.
[Li 2006] Li, C.H.; Irmer, H.; Gudjonsdottir-Planck, D.; Freese, S.; Salm, H.; Haile, S.; Estevez, A.M.; Clayton, C. Roles of a Trypanosoma brucei 5->3 exoribonuclease homolog in mRNA degradation (2006), RNA, 12, 2171-2186.
[Gao 2009] Gao, H.; Liu, Y.; Rumley, M.; Yuan, H.; Mao, B. Sequence confirmation of chemically modified RNAs using exonuclease digestion and matrix-assisted laser desorption/ionization time-of-flight mass spectrometry (2009), Rapid Commun. Mass Spectrom., 23, 3423-3430.